Molecular cascades that create epigenetic memory in HSCs
Innate Immune Memory in Hematopoietic Stem/Progenitor Cells: Myeloid-Biased Differentiation and the Role of Interferon. Lili Chen, et al. Front Immunol. 2021;12:621333. PMC8039377, F1

Molecular cascades that create epigenetic memory in HSCs. Top row: Microbial Training Agents and Non-Microbial Training Agents recognized by PRRs and other sensors. Images underneath are subsequent events occurring in descending order. (1): Activation of signaling pathway involving transcription factors and kinases. (2): This then globally alters chromatin accessibility, which leads to building new transcriptome profiles. Open chromatin regions (OCR) can persist longer than transcriptome changes, providing a basis of lasting epigenetic marks. Shown in the bottom two rows are (3): Duration of memory and (4): Phenotypic manifestation of memory. In all cases, HSC memory acquisition involves exit from quiescence, proliferation, and myeloid-biased differentiation of LT-HSC and progenitor cells.

Automatic matches of the figure's words to Homo sapiens gene names (unchecked): IL1B, IRF3, IFNG, TLR4, TLR3, JAK2, AK2, JAK1, SYK, MYD88, CGAS, ATM, TREX1, IL6, ABCA1, MPP3, REST, RIPK3
